MNXR163660: reaction in the MetaNetX namespace

Reaction: (+)-pinoresinol = (E)-coniferol
Not balanced or not checked.
Compounds:
- (+)-pinoresinol (MNXM5999; chebi:40), C20H22O6, charge 0, SMILES COC1=C(O)C=CC([C@H]2OC[C@H]3[C@@H]2CO[C@@H]3C2=CC(OC)=C(O)C=C2)=C1
- (E)-coniferol (MNXM880; chebi:17745), C10H12O3, charge 0, SMILES COC1=CC(/C=C/CO)=CC=C1O

The same reaction in each source database:
- KEGG R12126: Coniferyl alcohol <=> (+)-Pinoresinol
